MNXR102480: Phosphatidylethanolamine flippase

Reaction: Phosphatidylethanolamine (MNXM162287) [side 1] + H(+) (MNXM1) [side 2] + ADP (MNXM40333) [side 2] + phosphate (MNXM9) [side 2] = Phosphatidylethanolamine (MNXM162287) [side 2] + ATP (MNXM3) [side 2] + H2O (WATER) [side 2]
Mass and charge balanced. Transport between compartments.
Compounds:
- Phosphatidylethanolamine (MNXM162287; biggM:pe_cho), C7H12NO8P*2, charge 0, SMILES [*]C(=O)OCC(COP(=O)(O)OCCN)OC([*])=O
- H(+) (MNXM1; mnx:PROTON), H, charge 1, SMILES [H+]
- ADP (MNXM40333; chebi:456216), C10H12N5O10P2, charge -3, SMILES NC1=NC=NC2=C1N=CN2[C@@H]1O[C@H](COP(=O)([O-])OP(=O)([O-])[O-])[C@@H](O)[C@H]1O
- phosphate (MNXM9; chebi:43474), HO4P, charge -2, SMILES [H]OP(=O)([O-])[O-]
- ATP (MNXM3; chebi:30616), C10H12N5O13P3, charge -4, SMILES NC1=NC=NC2=C1N=CN2[C@@H]1O[C@H](COP(=O)([O-])OP(=O)([O-])OP(=O)([O-])[O-])[C@@H](O)[C@H]1O
- H2O (WATER; mnx:WATER), H2O, charge 0, SMILES [H]O[H]

The same reaction in each source database:
- BiGG PEFLIPm_cho (Phosphatidylethanolamine flippase): ADP C10H12N5O10P2 [cytosol] + H+ [cytosol] + Phosphate [cytosol] + Phosphatidylethanolamine [mitochondrion] = ATP C10H12N5O13P3 [cytosol] + H2O H2O [cytosol] + Phosphatidylethanolamine [cytosol]
